ZMYM2 (zinc finger MYM-type containing 2)
Homo sapiens, CollecTRI2

Regulator class: candidate transcription cofactor
Content: signed links from curated resources and from text mining of abstracts (ExTRI2); counts in brackets are statements of an increase or a decrease

Activated targets (3):
- PML (PML nuclear body scaffold): ExTRI2; PMID 17027752
- SERPINB2 (serpin family B member 2): ExTRI2 (2 up, 0 down); PMID 16410451
- STAT5A (signal transducer and activator of transcription 5A): ExTRI2; PMID 15448205

Repressed targets (5):
- ACP5 (acid phosphatase 5, tartrate resistant): ExTRI2; PMID 29856524
- CDH1 (cadherin 1): ExTRI2; PMID 18806873
- EPCAM (epithelial cell adhesion molecule): ExTRI2 (0 up, 2 down); PMID 25893293
- FGFR1 (fibroblast growth factor receptor 1): ExTRI2 (1 up, 1 down); PMID 10373756, 11746971, 11739186
- TP53BP1 (tumor protein p53 binding protein 1): ExTRI2; PMID 35253893
